ARN2 (SGD:S000001039)
Organism: Saccharomyces cerevisiae S288C
Type: Gene Ontology causal activity model

Annotated activities:
- ARN2 acts in intracellular iron ion homeostasis [mutant phenotype: PMID 10816729]
- ARN2 acts in siderophore transport [direct assay: PMID 10816729]
- ARN2 acts in siderophore metabolic process [mutant phenotype: PMID 10816729]
- ARN2 has siderophore-iron transmembrane transporter activity [mutant phenotype: PMID 10816729]
Other statements:
- ARN2 (located in fungal-type vacuole) [high throughput direct assay: PMID 26928762]